Il33: innate immunity interactions
Curated in InnateDB. Organism: Mus musculus.

- Cleavage reaction involving CASP3 and Il33 (protein cleavage; CASP3 as enzyme, Il33 as enzyme target). protease assay, PMID 19559631
- Cleavage reaction involving CASP7 and Il33 (protein cleavage; CASP7 as enzyme, Il33 as enzyme target). protease assay, PMID 19559631
- Cleavage reaction involving CMA1 and Il33 (protein cleavage; CMA1 as enzyme, Il33 as enzyme target). protease assay, PMID 24257755
- Cleavage reaction involving Il33 and PRTN3 (protein cleavage; PRTN3 as enzyme, Il33 as enzyme target). protease assay, PMID 22270365
- Il33 interacts with Il1rl1 (physical association). affinity chromatography technology, PMID 17623648; pull down, PMID 18450470; surface plasmon resonance, PMID 18450470
- NFKB1 interacts with Il33 (physical association). anti tag coimmunoprecipitation, epithelial cell, embryonic kidney cell line, PMID 21734074
- RELA interacts with Il33 (physical association). anti tag coimmunoprecipitation, epithelial cell, embryonic kidney cell line, PMID 21734074
- Rela interacts with Il33 (physical association). anti bait coimmunoprecipitation, fibroblast, embryonic fibroblast cell line, PMID 21734074